3-Methylmuconolactone (cpd02776) in ModelSEED biochemistry

formula C7H7O4, charge -1, mass 155.0; SMILES CC1=CC(=O)OC1CC(=O)[O-]; InChIKey GXEVIPDDAUJTCF-UHFFFAOYSA-M

Synonyms: (3-methyl-5-oxo-2,5-dihydrofuran-2-yl)acetate; 2-(3-methyl-5-oxo-2,5-dihydrofuran-2-yl)acetate; 4-Carboxymethyl-3-methylbut-2-en-1,4-olide; 4-carboxylatomethyl-3-methylbut-2-en-1,4-olide; 4-carboxylatomethyl-3-methylbut-2-en-1,4-olide anion; 4-carboxymethyl-3-methylbut-2-en-1,4-olide

KEGG C04558; MetaCyc CPD-10824; ChEBI 57883

Formed in:
- 4-Methylmuconolactone => 3-Methylmuconolactone (rxn03109, EC 5.4.99.14)
- H+ + 3-Methyl-cis,cis-muconate => 3-Methylmuconolactone (rxn16091, EC 5.5.1.1)
Consumed in:
- 3-Methylmuconolactone => H+ + 4-Methyl-3-oxoadipate-enol-lactone (rxn16087, EC 5.3.3.-, 5.3.3.4)